# 5'-S-methyl-5'-thioadenosine
Type: small molecule
Organism: Homo sapiens
Identifier: CHEBI:17509

Targets:
5'-S-methyl-5'-thioadenosine (small molecule) up-regulates the quantity of adenine (small molecule) as its precursor. PMID 3091600